protein LSM12
KEGG ortholog K23643
Symbol: LSM12

Pathways:
* Circadian rhythm - fly (map04711)

Genes in model organisms:
* Homo sapiens (human): LSM12
* Mus musculus (house mouse): Lsm12
* Drosophila melanogaster (fruit fly): Hez, Lsm12a
* Caenorhabditis elegans (nematode): M142.5
* Saccharomyces cerevisiae (budding yeast): LSM12
* Arabidopsis thaliana (thale cress): AT1G24050, AT1G70220
* Rattus norvegicus (rat): Lsm12
* Danio rerio (zebrafish): lsm12b, lsm12a
* Oryza sativa japonica (Japanese rice): 4330690

References:
* Matera AG et al. Composition of the Survival Motor Neuron (SMN) Complex in Drosophila melanogaster. G3 (Bethesda) 9:491-503 (2019) doi:10.1534/g3.118.200874
